ADR1 (SGD:S000002624)
Organism: Saccharomyces cerevisiae S288C
Type: Gene Ontology causal activity model

Annotated activities:
- ADR1 has DNA-binding transcription factor activity, RNA polymerase II-specific [direct assay: PMID 10536147]
- ADR1 has RNA polymerase II cis-regulatory region sequence-specific DNA binding [direct assay: PMID 9300483]
- ADR1 has RNA polymerase II-specific DNA-binding transcription factor binding; input GCN5 [physical interaction: PMID 8943299]
- ADR1 has RNA polymerase II-specific DNA-binding transcription factor binding; input ADA2 [physical interaction: PMID 8943299]
- ADR1 has TFIIB-class transcription factor binding [direct assay: PMID 8943299]
- ADR1 has TFIID-class transcription factor complex binding [direct assay: PMID 9742103]
- ADR1 acts in positive regulation of transcription by RNA polymerase II (part of positive regulation of fatty acid beta-oxidation) [mutant phenotype: PMID 1899286]
- ADR1 acts in positive regulation of transcription by RNA polymerase II (happens during cellular response to oleic acid) [mutant phenotype: PMID 11431484, PMID 12748191, PMID 1355328]
- ADR1 acts in chromatin organization [direct assay: PMID 10713069]
- ADR1 acts in positive regulation of transcription by RNA polymerase II [mutant phenotype: PMID 10608811]
- ADR1 acts in peroxisome organization [mutant phenotype: PMID 1355328]
- ADR1 acts in positive regulation of transcription by RNA polymerase II (part of positive regulation of peroxisome organization) [mutant phenotype: PMID 7500953]
- ADR1 acts in positive regulation of transcription by RNA polymerase II (part of cellular response to ethanol) [mutant phenotype: PMID 1355328]
- ADR1 has sequence-specific DNA binding [high throughput direct assay: PMID 19111667]
- ADR1 has transcription coactivator activity; input ADA2 [physical interaction: PMID 8943299]
- ADR1 has transcription coactivator activity; input GCN5 [physical interaction: PMID 8943299]
- ADR1 has zinc ion binding [automatically integrated combinatorial: PMID 30358795]
Other statements:
- ADR1 (located in cytoplasm) [high throughput direct assay: PMID 22842922]
- ADR1 (located in cytosol) [high throughput direct assay: PMID 26928762]
- ADR1 (located in nucleus) [direct assay: PMID 10608811]
- ADR1 (located in nucleus) [direct assay: PMID 27663510]